# Trypanothione + Tryparedoxin disulfide <=> Trypanothione disulfide + Tryparedoxin
KEGG reaction R08361

Equation
Trypanothione + Tryparedoxin disulfide <=> Trypanothione disulfide + Tryparedoxin

Compounds
  Trypanothione (C02090, C27H49N9O10S2)
  Trypanothione disulfide (C03170, C27H47N9O10S2)
  Tryparedoxin (C16663)
  Tryparedoxin disulfide (C16664)

Substrate-product pairs
  Trypanothione / Trypanothione disulfide (RC01003)

Pathways
  Glutathione metabolism (map00480)
  Metabolic pathways (map01100)

Comment
  spontaneous
